Candidate Homo sapiens genes, from OCR of the figure and alias matching: ATF2, SRC, CREB1, CREB5, NRAS, CREB3, CREB3L1, BRAF, HRAS, MAPK1, RPS6KA3, CREB3L3, CREM, EGF, ATF1, CREB3L2, MAPK3, KRAS, CREB3L4, RAF1, MAP2K1, ARAF, MAP2K2

Caption: In response to EGF stimulation, Src phosphorylates RSK2 at Tyr-529 to facilitate recruitment of the inactive form of ERK to RSK2, which subsequently promotes the phosphorylation and activation of RSK2 by ERK when activated by EGF.
Paper: Epidermal Growth Factor Stimulates RSK2 Activation through Activation of the MEK/ERK Pathway and Src-dependent Tyrosine Phosphorylation of RSK2 at Tyr-529. Sumin Kang, et al. J Biol Chem. ;283(8):4652-4657. PMC2367159, F9
Pathway figure: Epidermal Growth Factor Stimulates RSK2 Activation through Activation of the MEK/ERK Pathway and Src-dependent Tyrosine Phosphorylation of RSK2 at Tyr-529
